EPPK1: innate immunity interactions
Curated in InnateDB. Organism: Homo sapiens.

ISG15 interacts with EPPK1 (physical association). affinity chromatography technology, PMID 16009940; unspecified method, epithelial cell, cervical cancer cell line, PMID 16009940
ZSCAN20 interacts with EPPK1 (physical association). anti tag coimmunoprecipitation, epithelial cell, embryonic kidney cell line, PMID 26186194